Ortholog: (+)-pinoresinol hydroxylase
KEGG ortholog K24452
Symbol: pinA
EC: 1.17.9.2

Functional classification:
* KEGG Orthology (KO) > Not Included in Pathway or Brite > Unclassified: metabolism > Enzymes with EC numbers
* Enzymes > 1. Oxidoreductases > 1.17  Acting on CH or CH2 groups > 1.17.9  With a copper protein as acceptor > 1.17.9.2  (+)-pinoresinol hydroxylase

Cross-references:
* COG: COG0277

References:
* Shettigar M et al. Oxidative Catabolism of (+)-Pinoresinol Is Initiated by an Unusual Flavocytochrome Encoded by Translationally Coupled Genes within a Cluster of (+)-Pinoresinol-Coinduced Genes in Pseudomonas sp. Strain SG-MS2. Appl Environ Microbiol 86:e00375-20 (2020) doi:10.1128/AEM.00375-20
